Organism: Paraburkholderia phymatum (strain DSM 17167 / CIP 108236 / LMG 21445 / STM815) (Burkholderia phymatum)

Sub-pathway: quinolinate from iminoaspartate
Step 1 of 1: Quinolinate synthase, gene nadA (Bphy_0580), UniProt B2JDZ5, EC 2.5.1.72
  iminosuccinate + dihydroxyacetone phosphate => quinolinate + phosphate + 2 H2O + H(+) [RHEA:25888]
  Cofactors: [4Fe-4S] cluster
  Location: Cytoplasm
  Function: Catalyzes the condensation of iminoaspartate with dihydroxyacetone phosphate to form quinolinate.
  Evidence for the pathway: by sequence model

Pathway: NAD(+) biosynthesis (cofactor biosynthesis) in Paraburkholderia phymatum (strain DSM 17167 / CIP 108236 / LMG 21445 / STM815) (Burkholderia phymatum).
